Type: protein
Organism: Homo sapiens

Targets:
[this protein] is a component of Apoptosome (complex). PMID 10206961
[this protein] is a component of Caspase 9 complex (complex). PMID 29500231
[this protein] up-regulates the activity of CASP3 by cleavage. PMID 9390557, PMID 15657060

Regulator: CASP9
Identifier: P55211
Protein name: Caspase-9